Hydrocarbons, Aromatic
Homo sapiens, Comparative Toxicogenomics Database, MeSH D006841

Hydrocarbons, Aromatic results in increased secretion of protein:
- ALB (PMID 15895243)

Interactions in context:
- EPHX1 protein affects the metabolism of Hydrocarbons, Aromatic (PMID 12359356)
- GSTP1 protein affects the metabolism of Hydrocarbons, Aromatic (PMID 12359356)
